Organism: Homo sapiens

Ligands in cell-cell communication lists:
1. AVP (Vasopressin-neurophysin 2-copeptin): listed by NicheNet v1; predicted
2. CLSTN1 (Calsyntenin-1): listed by NicheNet v1; predicted
3. EGF (Pro-epidermal growth factor): listed by NicheNet v1; predicted
4. IGF2 (Insulin-like growth factor 2): listed by ConnectomeDB2025; inferred from the human pair; PMID 2963812
5. PSAP (Prosaposin): listed by ConnectomeDB2025; inferred from the human pair; PMID 9707421
6. WNT5A (Protein Wnt-5a): listed by NicheNet v1; predicted

Receptor: M6PR
Protein name: Cation-dependent mannose-6-phosphate receptor